TNF-alpha and mucus production in lung epythelium
Rattus norvegicus pathway, WikiPathways WP1487
Classified as: signaling pathway

The upregulation of mucine is regulated by three different pathways which result in the activation of NF-kB.
After TNF-alpha activated its receptor and recruited several adaptor proteins, the IKK complex is activated to inhibit IKBa, resulting in the activation and translocation into the nucleus of NF-kB and upregulation of mucine and IL-6.
After EGFR activation by TGF-alpha binding, the RAS-MAPK-pp90 RSK pathway leads to inactivation of IKBa and thus to the translocation of NF-kB. Further, pp90 RSK leads to binding of Sp1 transcription factor to its DNA binding site. 
By activating Tlr4, LPS can inhibit IKBa.

How the pathway is wired:
- Tnfa leads to TNFR1 (Tnfrsf1a)
- LPS leads to Tlr4
- Tlr4 inhibits IKBa (Nfkbia)
- IKBa (Nfkbia) inhibits (p65 (Rela), p50 (Nfkb1), NF-kB (Nfkb1))
- (p65 (Rela), p50 (Nfkb1), NF-kB (Nfkb1)) leads to (p50 (Nfkb1), p65 (Rela), NF-kB (Nfkb1)) (dashed line)
- Tgfa leads to EGFR
- EGFR leads to Grb2
- Ripk2 leads to (IKKa (Chuk), IKKb (Ikbkb), Nemo (Ikbkg))
- (IKKa (Chuk), IKKb (Ikbkb), Nemo (Ikbkg)) inhibits IKBa (Nfkbia)
- Traf2 leads to EGFR
- Traf2 leads to Raf (Raf1)
- Traf2 leads to (IKKa (Chuk), IKKb (Ikbkb), Nemo (Ikbkg))
- Raf (Raf1) leads to MEK (Map2k1)
- MEK (Map2k1) leads to ERK (Mapk1)
- SOS (Sos1) leads to Ras
- Ras leads to Raf (Raf1)
- (ERK (Mapk1), MEK (Map2k1), Ras, Raf (Raf1)) leads to pp90 rsk (Rps6ka2)
- pp90 rsk (Rps6ka2) inhibits IKBa (Nfkbia)
- pp90 rsk (Rps6ka2) leads to Sp1 [nucleus] (dashed line)
- Muc2 [nucleus] -- Mucine 2/5AC
- Mucine 2/5AC leads to Mucine 2/5AC
- Muc5ac [nucleus] -- Mucine 2/5AC
- Il6 [nucleus] leads to IL6 (dashed line)
- IL6 leads to IL6
- Muc2 [nucleus] leads to Mucine 2/5AC (dashed line)

Also drawn, without a connecting line: Tradd

Members (25): Ripk2, Mapk1, Map2k1, Tgfa, Nfkb1, Rela, Rps6ka2, Sp1, Tnfrsf1a, Tnf, Shc1, Tradd, Chuk, Egfr, Muc5ac, Traf2, Ikbkb, Raf1, Sos1, Muc2, Nfkbia, Tlr4, Ikbkg, Grb2, Il6

Diagram labels: Proteasome; Nucleus
References:
- Lora JM et al. (2005) Tumor necrosis factor-alpha triggers mucus production in airway epithelium through an IkappaB kinase beta-dependent mechanism. J Biol Chem. PMID 16123045